NADPH (part 2 of 4)
KEGG compound C00005

## Reactions
* L-Glutamyl-tRNA(Glu) + NADPH + H+ <=> (S)-4-Amino-5-oxopentanoate + tRNA(Glu) + NADP+ (R04109, EC 1.2.1.70)
* 3-Hydroxybenzyl alcohol + NADP+ <=> 3-Hydroxybenzaldehyde + NADPH + H+ (R04136, EC 1.1.1.97)
* (S)-3-(Imidazol-5-yl)lactate + NADP+ <=> Imidazol-5-yl-pyruvate + NADPH + H+ (R04186, EC 1.1.1.111)
* 2,3,4,5-Tetrahydrodipicolinate + NADP+ + H2O <=> (2S,4S)-4-Hydroxy-2,3,4,5-tetrahydrodipicolinate + NADPH + H+ (R04199, EC 1.17.1.8)
* (2R,4S)-2,4-Diaminopentanoate + NADP+ + H2O <=> 2-Amino-4-oxopentanoic acid + NADPH + Ammonia + H+ (R04201, EC 1.4.1.12)
* 4-Nitroquinoline N-oxide + 2 NADPH + 2 H+ <=> 4-Hydroxyaminoquinoline N-oxide + 2 NADP+ + H2O (R04229, EC 1.7.1.9)
* Leukotriene E4 + Oxygen + NADPH + H+ <=> 20-Hydroxyleukotriene E4 + NADP+ + H2O (R04256, EC 1.14.13.34)
* 7alpha-Hydroxycholesterol + NADP+ <=> 7alpha-Hydroxycholest-4-en-3-one + NADPH + H+ (R04264, EC 1.1.1.181)
* CDP-3,6-dideoxy-D-glucose + NADP+ <=> CDP-4-dehydro-3,6-dideoxy-D-glucose + NADPH + H+ (R04265, EC 1.1.1.342)
* 2-Hydroxy-2-hydropyrone-4,6-dicarboxylate + NADP+ <=> 2-Pyrone-4,6-dicarboxylate + NADPH + H+ (R04279, EC 1.1.1.312)
* 6-Lactoyl-5,6,7,8-tetrahydropterin + NADP+ <=> 6-Pyruvoyltetrahydropterin + NADPH + H+ (R04285, EC 1.1.1.184, 1.1.1.21)
* para-(Dimethylamino)azobenzene + NADP+ + H2O <=> 4-(Dimethylamino)phenylazoxybenzene + NADPH + H+ (R04303, EC 1.7.1.11)
* Etiocholanolone + NADP+ <=> 5beta-Androstane-3,17-dione + NADPH + H+ (R04310, EC 1.1.1.50)
* trans-2,3-Dehydroacyl-CoA + NADP+ <=> (2E,4E)-2,4-Dienoyl-CoA + NADPH + H+ (R04319, EC 1.3.1.34)
* Lathosterol + CO2 + 4 H2O + 3 NADP+ <=> Methostenol + 3 Oxygen + 3 NADPH + 3 H+ (R04328, EC 1.1.1.170, 1.1.1.270)
* Thiomorpholine 3-carboxylate + NADP+ <=> 3,4-Dehydrothiomorpholine-3-carboxylate + NADPH + H+ (R04340, EC 1.5.1.25)
* 5alpha-Androstan-3beta,17beta-diol + NADP+ <=> Dihydrotestosterone + NADPH + H+ (R04344, EC 1.1.1.210)
* 1-Alkyl-sn-glycero-3-phosphate + NADP+ <=> O-Alkylglycerone phosphate + NADPH + H+ (R04360, EC 1.1.1.101)
* Benzyl (2R,3S)-2-methyl-3-hydroxybutanoate + NADP+ <=> Benzyl 2-methyl-3-oxobutanoate + NADPH + H+ (R04370, EC 1.1.1.217)
* Diethyl (2R,3R)-2-methyl-3-hydroxysuccinate + NADP+ <=> Diethyl 2-methyl-3-oxosuccinate + NADPH + H+ (R04387, EC 1.1.1.229)
* alpha-Aminoadipoyl-S-acyl enzyme + NADPH + H+ <=> L-2-Aminoadipate 6-semialdehyde + Holo-Lys2 + NADP+ (R04390, EC 1.2.1.95)
* 2-Hydroxy-5-carboxymethylmuconate semialdehyde + NADP+ + H2O <=> 5-Carboxymethyl-2-hydroxymuconate + NADPH + H+ (R04419, EC 1.1.1.312)
* Butyryl-[acp] + NADP+ <=> But-2-enoyl-[acyl-carrier protein] + NADPH + H+ (R04430, EC 1.3.1.10, 1.3.1.104)
* (R)-2,3-Dihydroxy-3-methylbutanoate + NADP+ <=> (S)-2-Acetolactate + NADPH + H+ (R04439, EC 1.1.1.383, 1.1.1.86)
* (R)-2,3-Dihydroxy-3-methylbutanoate + NADP+ <=> 3-Hydroxy-3-methyl-2-oxobutanoic acid + NADPH + H+ (R04440, EC 1.1.1.86)
* L-1-Pyrroline-3-hydroxy-5-carboxylate + NADP+ + 2 H2O <=> L-erythro-4-Hydroxyglutamate + NADPH + H+ (R04445, EC 1.2.1.88)
* 4-Carboxy-2-hydroxymuconate semialdehyde + NADP+ + H2O <=> (1E,3E)-4-Hydroxybuta-1,3-diene-1,2,4-tricarboxylate + NADPH + H+ (R04453)
* (15S)-15-Hydroxy-5,8,11-cis-13-trans-eicosatetraenoate + NADP+ <=> 15-OxoETE + NADPH + H+ (R04518, EC 1.1.1.232)
* 1-Methyl-4-phenyl-1,2,3,6-tetrahydropyridine + NADPH + H+ + Oxygen <=> 1-Methyl-4-phenyl-1,2,3,6-tetrahydropyridine N-oxide + NADP+ + H2O (R04523, EC 1.14.13.8)
* (3R)-3-Hydroxybutanoyl-[acyl-carrier protein] + NADP+ <=> Acetoacetyl-[acp] + NADPH + H+ (R04533, EC 1.1.1.100, 2.3.1.85)
* (3R)-3-Hydroxydecanoyl-[acyl-carrier protein] + NADP+ <=> 3-Oxodecanoyl-[acp] + NADPH (R04534, EC 1.1.1.100, 2.3.1.85)
* (3R)-3-Hydroxyoctanoyl-[acyl-carrier protein] + NADP+ <=> 3-Oxooctanoyl-[acp] + NADPH + H+ (R04536, EC 1.1.1.100, 2.3.1.85)
* (3R)-3-Hydroxypalmitoyl-[acyl-carrier protein] + NADP+ <=> 3-Oxohexadecanoyl-[acp] + NADPH + H+ (R04543, EC 1.1.1.100, 2.3.1.85)
* Alprostadil + NADP+ <=> (13E)-11alpha-Hydroxy-9,15-dioxoprost-13-enoate + NADPH + H+ (R04552, EC 1.1.1.197)
* (5Z)-11alpha-Hydroxy-9,15-dioxoprostanoate + NADP+ <=> (5Z,13E)-11alpha-Hydroxy-9,15-dioxoprost-5,13-dienoate + NADPH + H+ (R04557, EC 1.3.1.48)
* (3R)-3-Hydroxytetradecanoyl-[acyl-carrier protein] + NADP+ <=> 3-Oxotetradecanoyl-[acp] + NADPH + H+ (R04566, EC 1.1.1.100, 2.3.1.85)
* 3-Hydroxy-4-hydroxymethyl-2-methylpyridine-5-carboxylate + Oxygen + NADPH + H+ <=> 2-(Hydroxymethyl)-3-(acetamidomethylene)succinate + NADP+ (R04570, EC 1.14.13.241)
* Stizolobate + NADPH + H+ <=> 4-(L-Alanin-3-yl)-2-hydroxy-cis,cis-muconate 6-semialdehyde + NADP+ (R04599, EC 1.13.11.29)
* Stizolobinate + NADPH + H+ <=> 5-(L-Alanin-3-yl)-2-hydroxy-cis,cis-muconate 6-semialdehyde + NADP+ (R04601, EC 1.13.11.30)
* (+/-)-5-[(tert-Butylamino)-2'-hydroxypropoxy]-1,2,3,4-tetrahydro-1-naphthol + NADP+ <=> (+/-)-5-[(tert-Butylamino)-2'-hydroxypropoxy]-3,4-dihydro-1(2H)-naphthalenone + NADPH + H+ (R04623, EC 1.1.1.160)
* 24,25-Dihydrolanosterol + NADPH <=> 4alpha-Methylcholesta-8-en-3beta-ol + NADP+ (R04670)
* Estriol + NADP+ <=> 16alpha-Hydroxyestrone + NADPH + H+ (R04682, EC 1.1.1.62)
* (2R,5S)-2,5-Diaminohexanoate + H2O + NADP+ <=> 2-Amino-5-oxohexanoate + Ammonia + NADPH + H+ (R04688, EC 1.4.1.12)
* (R)-Reticuline + NADP+ <=> 1,2-Dehydroreticuline + NADPH (R04695, EC 1.5.1.27)
* Salutaridinol + NADP+ <=> Salutaridine + NADPH + H+ (R04697, EC 1.1.1.248)
* Dodecanoyl-[acyl-carrier protein] + NADP+ <=> trans-Dodec-2-enoyl-[acp] + NADPH + H+ (R04725, EC 1.3.1.10, 1.3.1.104)
* Decanoyl-CoA + NADP+ <=> trans-Dec-2-enoyl-CoA + NADPH + H+ (R04753, EC 1.3.1.38, 1.3.1.8)
* 11beta-Hydroxyandrost-4-ene-3,17-dione + NADP+ <=> Adrenosterone + NADPH + H+ (R04758, EC 1.1.1.146)
* 5-Cholestene + Oxygen + NADPH + H+ <=> 5,6beta-Epoxy-5beta-cholestane + NADP+ + H2O (R04789, EC 1.14.13.-)
* 5-Cholestene + NADPH + Oxygen + H+ <=> 5,6alpha-Epoxy-5alpha-cholestane + NADP+ + H2O (R04790, EC 1.14.13.-)
* 7alpha-Hydroxy-5beta-cholestan-3-one + NADP+ <=> 7alpha-Hydroxycholest-4-en-3-one + NADPH + H+ (R04817, EC 1.3.1.3)
* 3alpha,7alpha-Dihydroxy-5beta-cholestane + NADP+ <=> 7alpha-Hydroxy-5beta-cholestan-3-one + NADPH + H+ (R04819, EC 1.1.1.50)
* 7alpha,12alpha-Dihydroxy-5beta-cholestan-3-one + NADP+ <=> 4-Cholesten-7alpha,12alpha-diol-3-one + NADPH + H+ (R04823, EC 1.3.1.3)
* 3alpha,7alpha,12alpha-Trihydroxy-5beta-cholestane + NADP+ <=> 7alpha,12alpha-Dihydroxy-5beta-cholestan-3-one + NADPH + H+ (R04825, EC 1.1.1.50)
* Tetrahydrocortisone + NADP+ <=> 17alpha,21-Dihydroxy-5beta-pregnane-3,11,20-trione + NADPH + H+ (R04830, EC 1.1.1.50)
* Urocortisol + NADP+ <=> Dihydrocortisol + NADPH + H+ (R04833, EC 1.1.1.50)
* 3alpha,11beta,21-Trihydroxy-20-oxo-5beta-pregnan-18-al + NADP+ <=> 11beta,21-Dihydroxy-3,20-oxo-5beta-pregnan-18-al + NADPH + H+ (R04836, EC 1.1.1.50)
* Tetrahydrocorticosterone + NADP+ <=> 11beta,21-Dihydroxy-5beta-pregnane-3,20-dione + NADPH + H+ (R04838, EC 1.1.1.50)
* Tetrahydrocorticosterone + NADP+ <=> 3alpha,21-Dihydroxy-5beta-pregnane-11,20-dione + NADPH + H+ (R04840, EC 1.1.1.146)
* 3alpha,21-Dihydroxy-5beta-pregnane-11,20-dione + NADP+ <=> 21-Hydroxy-5beta-pregnane-3,11,20-trione + NADPH + H+ (R04843, EC 1.1.1.50)
* Pregnanolone + NADP+ <=> 5beta-Pregnane-3,20-dione + NADPH + H+ (R04846, EC 1.1.1.50)
* 3,4-Dihydroxymandelaldehyde + NADP+ + H2O <=> 3,4-Dihydroxymandelate + NADPH + H+ (R04883, EC 1.2.1.5)
* 3-Methoxy-4-hydroxyphenylacetaldehyde + NADP+ + H2O <=> Homovanillate + NADPH + H+ (R04889, EC 1.2.1.5)
* 3-Methoxy-4-hydroxyphenylglycolaldehyde + NADP+ + H2O <=> 3-Methoxy-4-hydroxymandelate + NADPH + H+ (R04892, EC 1.2.1.5)
* Luteoforol + NADP+ <=> Eriodictyol + NADPH + H+ (R04901, EC 1.1.1.234)
* 5-(3'-Carboxy-3'-oxopropenyl)-4,6-dihydroxypicolinate + NADPH + H+ <=> 5-(3'-Carboxy-3'-oxopropyl)-4,6-dihydroxypicolinate + NADP+ (R04910, EC 1.3.1.-)
* 5-(2'-Formylethyl)-4,6-dihydroxypicolinate + NADP+ + H2O <=> 5-(2'-Carboxyethyl)-4,6-dihydroxypicolinate + NADPH + H+ (R04917, EC 1.2.1.-)
* 3-Hydroxypropionyl-CoA + NADP+ <=> 3-Oxopropionyl-CoA + NADPH + H+ (R04919, EC 1.1.1.-)
* 3'-Phosphoadenylyl selenate + NADPH <=> Adenosine 3',5'-bisphosphate + Selenite + NADP+ + H+ (R04940)
* (3R)-3-Hydroxyhexanoyl-[acyl-carrier protein] + NADP+ <=> 3-Oxohexanoyl-[acp] + NADPH + H+ (R04953, EC 1.1.1.100, 2.3.1.85)
* Hexanoyl-[acp] + NADP+ <=> trans-Hex-2-enoyl-[acp] + NADPH + H+ (R04956, EC 1.3.1.10, 1.3.1.104)
* Octanoyl-[acp] + NADP+ <=> trans-Oct-2-enoyl-[acp] + NADPH + H+ (R04959, EC 1.3.1.10, 1.3.1.104)
* Decanoyl-[acp] + NADP+ <=> trans-Dec-2-enoyl-[acp] + NADPH + H+ (R04962, EC 1.3.1.10, 1.3.1.104)
* (3R)-3-Hydroxydodecanoyl-[acyl-carrier protein] + NADP+ <=> 3-Oxododecanoyl-[acp] + NADPH + H+ (R04964, EC 1.1.1.100, 2.3.1.85)
* Tetradecanoyl-[acp] + NADP+ <=> trans-Tetradec-2-enoyl-[acp] + NADPH + H+ (R04967, EC 1.3.1.10, 1.3.1.104)
* Hexadecanoyl-[acp] + NADP+ <=> trans-Hexadec-2-enoyl-[acp] + NADPH + H+ (R04970, EC 1.3.1.10, 1.3.1.104)
* 2-Hexaprenylphenol + Oxygen + NADPH <=> 2-Hexaprenyl-6-hydroxyphenol + NADP+ + H2O (R04980, EC 1.14.13.-)
* 2-Octaprenylphenol + Oxygen + NADPH + H+ <=> 2-Octaprenyl-6-hydroxyphenol + NADP+ + H2O (R04987, EC 1.14.13.240)
* Leucodelphinidin + NADP+ <=> Dihydromyricetin + NADPH + H+ (R05038, EC 1.1.1.219)
* (R)-2,3-Dihydroxy-3-methylpentanoate + NADP+ <=> (R)-3-Hydroxy-3-methyl-2-oxopentanoate + NADPH + H+ (R05068, EC 1.1.1.86)
* Adipate semialdehyde + NADP+ + H2O <=> Adipate + NADPH + H+ (R05099, EC 1.2.1.4, 1.2.1.63)
* Cytochrome P-450 oxidized form + NADPH <=> Cytochrome P-450 reduced form + NADP+ + H+ (R05102, EC 1.6.2.4)
* Codeine + NADP+ <=> Codeinone + NADPH + H+ (R05124, EC 1.1.1.247)
* Precorrin 6Y + NADP+ <=> Precorrin 6X + NADPH + H+ (R05150, EC 1.3.1.54)
* 2 S-Adenosyl-L-methionine + 2 [Methionine synthase]-cob(II)alamin + NADPH + H+ <=> 2 [Methionine synthase]-methylcob(III)alamin + 2 S-Adenosyl-L-homocysteine + NADP+ (R05182, EC 1.16.1.8)
* Acetyl-CoA + n Malonyl-CoA + 2n NADPH + 2n H+ <=> Long-chain fatty acid + n CO2 + 2n NADP+ + (n+1) CoA + n H2O (R05188, EC 2.3.1.85)
* Acyl-CoA + n Methylmalonyl-CoA + 2n NADPH + 2n H+ + Acyl-carrier protein <=> Multi-methyl-branched acyl-[acp] + (n+1) CoA + n CO2 + 2n NADP+ + n H2O (R05189, EC 2.3.1.111, 2.3.1.252)
* Acetyl-CoA + n Malonyl-CoA + 2n NADPH + 4n H+ <=> Long-chain acyl-CoA + n CoA + n CO2 + 2n NADP+ + n H2O (R05190, EC 2.3.1.86)
* 6-Hydroxyhexanoic acid + NADP+ <=> Adipate semialdehyde + NADPH + H+ (R05231, EC 1.1.1.2)
* p-Benzoquinone + NADPH + H+ <=> Hydroquinone + NADP+ (R05244, EC 1.6.5.6)
* Resorcinol + Oxygen + NADPH + H+ <=> Benzene-1,2,4-triol + NADP+ + H2O (R05249, EC 1.14.13.219)
* 1,2,3-Trihydroxybenzene + NADP+ + H2O <=> Resorcinol + Oxygen + NADPH + H+ (R05250)
* p-Benzoquinone + Nitrite + NADP+ + H2O <=> 4-Nitrophenol + Oxygen + NADPH + H+ (R05258, EC 1.14.13.167)
* 4-Chlorobiphenyl + Oxygen + NADPH + H+ <=> cis-2,3-Dihydro-2,3-dihydroxy-4'-chlorobiphenyl + NADP+ (R05262, EC 1.14.12.18)
* Biphenyl + Oxygen + NADPH + H+ <=> cis-2,3-Dihydro-2,3-dihydroxybiphenyl + NADP+ (R05264, EC 1.14.12.18)
* 4-Chlorobenzoyl-CoA + Hydrochloric acid + NADP+ <=> 2,4-Dichlorobenzoyl-CoA + NADPH + H+ (R05276, EC 1.21.1.2)
* p-Tolualdehyde + NADP+ + H2O <=> Toluate + NADPH + H+ (R05289, EC 1.2.1.28, 1.2.1.7)
* Toluate + Oxygen + NADPH + H+ <=> cis-1,2-Dihydroxy-4-methylcyclohexa-3,5-diene-1-carboxylate + NADP+ (R05291, EC 1.14.12.-)
* cis-1,2-Dihydroxy-4-methylcyclohexa-3,5-diene-1-carboxylate + NADP+ <=> 4-Methylcatechol + CO2 + NADPH + H+ (R05293, EC 1.3.1.67)
* Dihydrophloroglucinol + NADP+ <=> Phloroglucinol + NADPH + H+ (R05308, EC 1.3.1.57)
* Fluoren-9-ol + NADP+ <=> Fluoren-9-one + NADPH + H+ (R05350, EC 1.1.1.256)
* cis-2,3-Dihydrodiol 1,1,1-trichloro-2,2-bis(4'-chlorophenyl)ethane + NADP+ <=> 2,3-Dihydroxy-1,1,1-trichloro-2,2-bis(4'-chlorophenyl)ethane + NADPH + H+ (R05396, EC 1.3.1.-)
* Nitrosobenzene + NADPH + H+ <=> Hydroxylaminobenzene + NADP+ (R05400, EC 1.7.1.16)
* Nitrobenzene + NADPH + H+ <=> Nitrosobenzene + NADP+ + H2O (R05401, EC 1.7.1.16)
* 2 Indanone + Oxygen + 2 NADPH + 2 H+ <=> 2 Dihydrocoumarin + 2 NADP+ (R05432, EC 1.14.12.-)
* 2 Indanone + Oxygen + 2 NADPH + 2 H+ <=> 2 3-Hydroxy-1-indanone + 2 NADP+ (R05433, EC 1.14.12.-)
* Fluoren-9-one + Oxygen + 2 NADPH <=> 3,4-Dihydroxy-3,4-dihydro-9-fluorenone + 2 NADP+ (R05436, EC 1.14.12.-)
* 2 2-Indanone + Oxygen + 2 NADPH + 2 H+ <=> 2 3-Isochromanone + 2 NADP+ (R05438, EC 1.14.12.-)
* 4-Chlorophenol + Oxygen + NADPH + H+ <=> 4-Chlorocatechol + NADP+ + H2O (R05441, EC 1.14.13.20)
* 4-Hydroxy-6-methylpretetramide + NADPH + Oxygen + H+ <=> 4-Keto-anhydrotetracycline + NADP+ + H2O (R05462, EC 1.14.13.233)
* 6-Methylpretetramide + NADPH + Oxygen + H+ <=> 4-Hydroxy-6-methylpretetramide + NADP+ + H2O (R05463, EC 1.14.13.232)
* Clavulanate-9-aldehyde + NADPH + H+ <=> Clavulanic acid + NADP+ (R05471)
* Erythromycin B + NADPH + H+ + Oxygen <=> Erythromycin + NADP+ + H2O (R05521, EC 1.14.13.154)
* Erythromycin D + NADPH + H+ + Oxygen <=> Erythromycin C + NADP+ + H2O (R05522, EC 1.14.13.154)
* dTDP-3,4-dioxo-2,6-dideoxy-D-glucose + NADPH + H+ <=> dTDP-4-oxo-2,6-dideoxy-D-glucose + NADP+ (R05526, EC 1.1.1.384)
* 3-Hydroxybutanoyl-CoA + NADP+ <=> Acetoacetyl-CoA + NADPH + H+ (R05576, EC 1.1.1.157)
* Benzoate + NADPH + H+ + Oxygen <=> (1R,6S)-1,6-Dihydroxycyclohexa-2,4-diene-1-carboxylate + NADP+ (R05622, EC 1.14.12.10)
* Trimethylamine + NADPH + H+ + Oxygen <=> Trimethylamine N-oxide + NADP+ + H2O (R05623, EC 1.14.13.148)
* 14-Demethyllanosterol + NADP+ <=> 4,4-Dimethyl-5alpha-cholesta-8,14,24-trien-3beta-ol + NADPH + H+ (R05639, EC 1.3.1.70)
* Ergosterol + NADP+ <=> Ergosta-5,7,22,24(28)-tetraen-3beta-ol + NADPH + H+ (R05641, EC 1.3.1.71)
* 2-Methylbenzaldehyde + NADP+ + H2O <=> o-Toluate + NADPH + H+ (R05663, EC 1.2.1.28, 1.2.1.7)
* 3-Methylbenzaldehyde + NADP+ + H2O <=> m-Methylbenzoate + NADPH + H+ (R05664, EC 1.2.1.28, 1.2.1.7)
* sn-Glycerol 1-phosphate + NADP+ <=> Glycerone phosphate + NADPH + H+ (R05680, EC 1.1.1.261)
* 1,5-Anhydro-D-glucitol + NADP+ <=> 1,5-Anhydro-D-fructose + NADPH + H+ (R05682, EC 1.1.1.263)
* L-Idonate + NADP+ <=> 5-Dehydro-D-gluconate + NADPH + H+ (R05684, EC 1.1.1.264)
* 3-Methylbutanol + NADP+ <=> 3-Methylbutanal + NADPH + H+ (R05686, EC 1.1.1.265)
* dTDP-D-fucose + NADP+ <=> dTDP-4-oxo-6-deoxy-D-glucose + NADPH + H+ (R05687, EC 1.1.1.266)
* 2-C-Methyl-D-erythritol 4-phosphate + NADP+ <=> 1-Deoxy-D-xylulose 5-phosphate + NADPH + H+ (R05688, EC 1.1.1.267)
* Lophenol + NADP+ <=> 4alpha-Methyl-5alpha-cholest-7-en-3-one + NADPH + H+ (R05691, EC 1.1.1.270)
* GDP-L-fucose + NADP+ <=> GDP-4-dehydro-6-deoxy-D-mannose + NADPH + H+ (R05692, EC 1.1.1.271)
* (S)-3-Sulfolactate + NADP+ <=> 3-Sulfopyruvate + NADPH + H+ (R05694)
* Coniferyl aldehyde + H2O + NADP+ <=> Ferulate + NADPH + H+ (R05701, EC 1.2.1.68)
* Dihydrozeatin + NADP+ <=> Zeatin + NADPH + H+ (R05702, EC 1.3.1.69)
* Lathosterol + NADP+ <=> 5alpha-Cholesta-7,24-dien-3beta-ol + NADPH + H+ (R05703, EC 1.3.1.72)
* Reduced FMN + NADP+ <=> FMN + NADPH + H+ (R05706, EC 1.5.1.38, 1.5.1.39)
* Reduced riboflavin + NADP+ <=> Riboflavin + NADPH + H+ (R05707, EC 1.5.1.30, 1.5.1.41)
* N,N-Dimethyl-1,4-phenylenediamine + Aniline + 2 NADP+ <=> para-(Dimethylamino)azobenzene + 2 NADPH + 2 H+ (R05711, EC 1.7.1.6)
* Coenzyme M + Acetoacetate + NADP+ <=> 2-Oxopropyl-CoM + CO2 + NADPH + H+ (R05713, EC 1.8.1.5)
* CoA + Glutathione + NADP+ <=> CoA-glutathione + NADPH + H+ (R05714, EC 1.8.1.10)
* 2 Mycothiol + NADP+ <=> Mycothione + NADPH + H+ (R05716, EC 1.8.1.15)
* 2 Nitric oxide + 2 Oxygen + NADPH + H+ <=> 2 Nitrate + NADP+ (R05725, EC 1.14.12.17)
* 7-O-Methylluteone + NADPH + H+ + Oxygen <=> Dihydrofurano derivative + NADP+ + H2O (R05741, EC 1.14.99.34)
* 2-Keto-D-gluconic acid + NADP+ <=> 2,5-Didehydro-D-gluconate + NADPH + H+ (R05823, EC 1.1.1.274)
* 10-Deoxysarpagine + NADP+ <=> Vellosimine + NADPH + H+ (R05827, EC 1.1.1.273)
* Cathenamine + NADPH + H+ <=> Ajmalicine + NADP+ (R05847)
* Cathenamine + NADPH + H+ <=> Tetrahydroalstonine + NADP+ (R05848)
* Tabersonine + NADPH + H+ + Oxygen <=> Lochnericine + NADP+ + H2O (R05866)
* 19-epi-Cathenamine + NADPH + H+ <=> 19-epi-Ajmalicine + NADP+ (R05874)
* 1,2-Dihydrovomilenine + NADP+ <=> Vomilenine + NADPH + H+ (R05878, EC 1.5.1.32)
* 17-O-Acetylnorajmaline + NADP+ <=> 1,2-Dihydrovomilenine + NADPH + H+ (R05879, EC 1.3.1.73)
* L-Serine + NADP+ <=> 2-Aminomalonate semialdehyde + NADPH + H+ (R06126, EC 1.1.1.276)
* 3beta-Hydroxy-5beta-pregnane-20-one + NADP+ <=> 5beta-Pregnane-3,20-dione + NADPH + H+ (R06166, EC 1.1.1.277)
* 2 trans,trans-Farnesyl diphosphate + NADPH + H+ <=> Squalene + 2 Diphosphate + NADP+ (R06223, EC 2.5.1.21)
* Magnesium protoporphyrin monomethyl ester + NADPH + H+ + Oxygen <=> 13(1)-Hydroxy-magnesium-protoporphyrin IX 13-monomethyl ester + NADP+ + H2O (R06265, EC 1.14.13.81)
* 13(1)-Hydroxy-magnesium-protoporphyrin IX 13-monomethyl ester + NADPH + H+ + Oxygen <=> 13(1)-Oxo-magnesium-protoporphyrin IX 13-monomethyl ester + NADP+ + 2 H2O (R06266, EC 1.14.13.81)
* 13(1)-Oxo-magnesium-protoporphyrin IX 13-monomethyl ester + NADPH + H+ + Oxygen <=> Divinylprotochlorophyllide + NADP+ + 2 H2O (R06267, EC 1.14.13.81)
* Divinyl chlorophyllide a + NADPH + H+ <=> Chlorophyllide + NADP+ (R06272, EC 1.3.1.75)
* Divinyl chlorophyllide a + NADP+ <=> Divinylprotochlorophyllide + NADPH + H+ (R06286, EC 1.3.1.33)
* 2 Mycothiol + NADP+ <=> Mycothione + NADPH + H+ (R06290, EC 1.8.1.15)
* (1R,4R)-Dihydrocarvone + NADPH + Oxygen + H+ <=> (4R,7R)-4-Isopropenyl-7-methyl-2-oxo-oxepanone + NADP+ + H2O (R06386, EC 1.14.13.105)
* (1R,4S)-Iso-dihydrocarvone + NADPH + Oxygen + H+ <=> (4S,7R)-4-Isopropenyl-7-methyl-2-oxo-oxepanone + NADP+ + H2O (R06387, EC 1.14.13.105)
* (1S,4R)-Iso-dihydrocarvone + NADPH + Oxygen + H+ <=> (3S,6R)-6-Isopropenyl-3-methyl-2-oxo-oxepanone + NADP+ + H2O (R06388, EC 1.14.13.105)
* (1S,4S)-Dihydrocarvone + NADPH + Oxygen + H+ <=> (3S,6S)-6-Isopropenyl-3-methyl-2-oxo-oxepanone + NADP+ + H2O (R06389, EC 1.14.13.105)
* (1S,4R)-1-Hydroxy-2-oxolimonene + NADPH + Oxygen + H+ <=> (4R)-7-Hydroxy-4-isopropenyl-7-methyl-2-oxo-oxepanone + NADP+ + H2O (R06400, EC 1.14.13.105)
* (-)-Isopiperitenone + NADPH + H+ <=> (+)-cis-Isopulegone + NADP+ (R06417, EC 1.3.1.82)
* Pulegone + NADPH + H+ <=> (-)-Menthone + NADP+ (R06419, EC 1.3.1.81)
* Pulegone + NADPH + H+ <=> (+)-Isomenthone + NADP+ (R06420, EC 1.3.1.81)
* dTDP-4-oxo-2,6-dideoxy-L-mannose + NADPH + H+ <=> dTDP-L-olivose + NADP+ (R06434)
* dTDP-3-methyl-4-oxo-2,6-dideoxy-L-allose + NADPH + H+ <=> dTDP-L-mycarose + NADP+ (R06436, EC 1.1.1.-)
* 5 Methylmalonyl-CoA + 2 Malonyl-CoA + (2S)-Ethylmalonyl-CoA + 7 NADPH + 7 H+ <=> 8 CoA + Tylactone + 8 CO2 + 3 H2O + 7 NADP+ (R06448)
* 5-O-beta-D-Mycaminosyltylactone + 2 NADPH + 2 Oxygen + 2 H+ <=> 20-Oxo-5-O-beta-mycaminosyltylactone + 2 NADP+ + 3 H2O (R06449)
* Malonyl-CoA + 6 Methylmalonyl-CoA + 6 NADPH + 6 H+ <=> 8,8a-Deoxyoleandolide + 7 CoA + 7 CO2 + H2O + 6 NADP+ (R06453)
* 8,8a-Deoxyoleandolide + 2 NADPH + 2 H+ + 2 Oxygen <=> Oleandolide + 2 NADP+ + 3 H2O (R06454)
* 5 (S)-Methylmalonyl-CoA + Malonyl-CoA + 5 NADPH + 5 H+ <=> 10-Deoxymethynolide + 6 CoA + 6 CO2 + 5 NADP+ + 2 H2O (R06458, EC 2.3.1.239)
* 6 (S)-Methylmalonyl-CoA + Malonyl-CoA + 5 NADPH + 5 H+ <=> Narbonolide + 7 CoA + 7 CO2 + 5 NADP+ + 2 H2O (R06459, EC 2.3.1.240)
* 6,8a-Seco-6,8a-deoxy-5-oxoavermectin ''2a'' aglycone + NADPH + Oxygen <=> 5-Oxoavermectin ''2a'' aglycone + NADP+ + H2O (R06465, EC 1.14.-.-)
* 6,8a-Seco-6,8a-deoxy-5-oxoavermectin ''1a'' aglycone + NADPH + Oxygen <=> 5-Oxoavermectin ''1a'' aglycone + NADP+ + H2O (R06467, EC 1.14.-.-)
* 6,8a-Seco-6,8a-deoxy-5-oxoavermectin ''2b'' aglycone + NADPH + Oxygen <=> 5-Oxoavermectin ''2b'' aglycone + NADP+ + H2O (R06468, EC 1.14.-.-)
* 6,8a-Seco-6,8a-deoxy-5-oxoavermectin ''1b'' aglycone + NADPH + Oxygen <=> 5-Oxoavermectin ''1b'' aglycone + NADP+ + H2O (R06470, EC 1.14.-.-)
* 5-Oxoavermectin ''2a'' aglycone + NADPH + H+ <=> Avermectin B2a aglycone + NADP+ (R06472)
* 5-Oxoavermectin ''1a'' aglycone + NADPH + H+ <=> Avermectin B1a aglycone + NADP+ (R06473)
* 5-Oxoavermectin ''2b'' aglycone + NADPH + H+ <=> Avermectin B2b aglycone + NADP+ (R06474)
* 5-Oxoavermectin ''1b'' aglycone + NADPH + H+ <=> Avermectin B1b aglycone + NADP+ (R06475)
* 2-Methylbutanoyl-CoA + 5 Methylmalonyl-CoA + 7 Malonyl-CoA + 9 NADPH + 9 H+ <=> 6,8a-Seco-6,8a-deoxy-5-oxoavermectin ''2a'' aglycone + 12 CO2 + 13 CoA + 5 H2O + 9 NADP+ (R06480)
* 2-Methylbutanoyl-CoA + 5 Methylmalonyl-CoA + 7 Malonyl-CoA + 9 NADPH + 9 H+ <=> 6,8a-Seco-6,8a-deoxy-5-oxoavermectin ''1a'' aglycone + 12 CO2 + 13 CoA + 6 H2O + 9 NADP+ (R06481)
* 2-Methylpropanoyl-CoA + 5 Methylmalonyl-CoA + 7 Malonyl-CoA + 9 NADPH + 9 H+ <=> 6,8a-Seco-6,8a-deoxy-5-oxoavermectin ''2b'' aglycone + 12 CO2 + 13 CoA + 5 H2O + 9 NADP+ (R06482)
* 2-Methylpropanoyl-CoA + 5 Methylmalonyl-CoA + 7 Malonyl-CoA + 9 NADPH + 9 H+ <=> 6,8a-Seco-6,8a-deoxy-5-oxoavermectin ''1b'' aglycone + 12 CO2 + 13 CoA + 6 H2O + 9 NADP+ (R06483)
* Leucocyanidin + NADPH + H+ <=> (+)-Catechin + NADP+ + H2O (R06532, EC 1.17.1.3)
* Leucodelphinidin + NADPH + H+ <=> (+)-Gallocatechin + NADP+ + H2O (R06533, EC 1.17.1.3)
* (-)-Epiafzelechin + 2 NADP+ <=> Pelargonidin + 2 NADPH + H+ (R06541, EC 1.3.1.77)
* (-)-Epicatechin + 2 NADP+ <=> Cyanidin + 2 NADPH + H+ (R06542, EC 1.3.1.77)
* (-)-Epigallocatechin + 2 NADP+ <=> Delphinidin + 2 NADPH + H+ (R06543, EC 1.3.1.77)
* 2'-Hydroxyformononetin + NADPH + H+ <=> (-)-Vestitone + NADP+ (R06562, EC 1.3.1.45)
* 2'-Hydroxybiochanin A + NADPH + H+ <=> Ferreirin + NADP+ (R06563, EC 1.3.1.45)
* p-Coumaroyl-CoA + 3 Malonyl-CoA + NADPH + H+ <=> Isoliquiritigenin + 4 CoA + 3 CO2 + NADP+ + H2O (R06568, EC 2.3.1.170)
* 5-Hydroxyferuloyl-CoA + NADPH + H+ <=> 5-Hydroxyconiferaldehyde + CoA + NADP+ (R06569, EC 1.2.1.44)
* 5-Hydroxyconiferaldehyde + NADPH + H+ <=> 5-Hydroxyconiferyl alcohol + NADP+ (R06570, EC 1.1.1.195)
* Caffeic aldehyde + NADPH + H+ <=> Caffeyl alcohol + NADP+ (R06571, EC 1.1.1.195)
* Coniferyl aldehyde + NADPH + H+ + Oxygen <=> 5-Hydroxyconiferaldehyde + NADP+ + H2O (R06572, EC 1.14.13.-)
* Coniferyl alcohol + NADPH + H+ + Oxygen <=> 5-Hydroxyconiferyl alcohol + NADP+ + H2O (R06573, EC 1.14.13.-)
* Naringenin + NADPH + H+ <=> Apiforol + NADP+ (R06610, EC 1.1.1.234)
* 5,10-Methylenetetrahydrofolate + dUMP + NADPH + H+ <=> Tetrahydrofolate + dTMP + NADP+ (R06613, EC 2.1.1.148)
* cis-3,4-Leucopelargonidin + NADPH + H+ <=> Afzelechin + NADP+ + H2O (R06615, EC 1.17.1.3)
* NADPH + 2-Hydroxycyclohexan-1-one + H+ + Oxygen <=> NADP+ + 1-Oxa-2-oxo-3-hydroxycycloheptane + H2O (R06622, EC 1.14.13.22)
* dTDP-L-4-oxovancosamine + NADPH + H+ <=> dTDP-L-epivancosamine + NADP+ (R06629)
* 18-Carbamoyl-3,5,7,9,11,13,15,17-octaoxooctadecanoyl-[acp] + NADPH + H+ <=> C-9 Reduced nonaketamide + NADP+ (R06642, EC 1.1.1.-)
* Auraviketone + NADPH + H+ <=> Auramycinone + NADP+ (R06677, EC 1.1.1.362)
* Aklaviketone + NADPH + H+ <=> Aklavinone + NADP+ (R06682, EC 1.1.1.362)
* Aklavinone + NADPH + H+ + Oxygen <=> epsilon-Rhodomycinone + NADP+ + H2O (R06683, EC 1.14.13.180)
* 13-Deoxydaunorubicin + NADPH + H+ + Oxygen <=> 13-Dihydrodaunorubicin + NADP+ + H2O (R06688, EC 1.14.13.181)
* 13-Dihydrodaunorubicin + NADPH + H+ + Oxygen <=> Daunorubicin + NADP+ + 2 H2O (R06689, EC 1.14.13.181)
* Daunorubicin + NADPH + H+ + Oxygen <=> Doxorubicin + NADP+ + H2O (R06690, EC 1.14.13.181)
* 13-Deoxycarminomycin + NADPH + H+ + Oxygen <=> 13-Dihydrocarminomycin + NADP+ + H2O (R06691, EC 1.14.13.181)
* 13-Dihydrocarminomycin + NADPH + H+ + Oxygen <=> Carminomycin + NADP+ + 2 H2O (R06692, EC 1.14.13.181)
* Tetracenomycin A2 + 2 Oxygen + H2O + 2 NADPH + 2 H+ <=> Tetracenomycin C + 2 NADP+ + 2 H2O (R06704, EC 1.14.13.200)
* Tropinone + NADPH + H+ <=> Pseudotropine + NADP+ (R06734, EC 1.1.1.236)
* Apigenin + 2 NADPH + 2 H+ + Oxygen <=> 2-Hydroxy-2,3-dihydrogenistein + 2 NADP+ + H2O (R06792)
* Quinate + NADP+ <=> 3-Dehydroquinate + NADPH + H+ (R06846, EC 1.1.1.282)
* Hydroquinone + NADPH + H+ + Oxygen <=> Benzene-1,2,4-triol + NADP+ + H2O (R06851, EC 1.14.13.-)
* 4-Ethylphenol + NADPH + H+ + Oxygen <=> 1-(4'-Hydroxyphenyl)ethanol + NADP+ + H2O (R06890, EC 1.14.13.-)
* 4'-Hydroxyacetophenone + NADPH + H+ + Oxygen <=> 4-Hydroxyphenyl acetate + NADP+ + H2O (R06892, EC 1.14.13.84)
* Divinylprotochlorophyllide + NADPH + H+ <=> Protochlorophyllide + NADP+ (R06896, EC 1.3.1.75)
* trans-Hex-2-enoyl-CoA + NADPH + H+ <=> Hexanoyl-CoA + NADP+ (R06985, EC 1.3.1.38, 1.3.1.8)
* Naphthalene + NADPH + Oxygen + H+ <=> (1R,2S)-Naphthalene 1,2-oxide + NADP+ + H2O (R07000, EC 1.14.14.1, 1.14.14.-)
* Naphthalene + NADPH + Oxygen + H+ <=> (1S,2R)-Naphthalene 1,2-oxide + NADP+ + H2O (R07001, EC 1.14.14.1, 1.14.14.-)
* 1,2-Dihydronaphthalene-1,2-diol + NADP+ <=> Naphthalene-1,2-diol + NADPH + H+ (R07015, EC 1.3.1.20)
* 1,2-Dihydronaphthalene-1,2-diol + NADPH + Oxygen + H+ <=> 1,2-Dihydroxy-3,4-epoxy-1,2,3,4-tetrahydronaphthalene + NADP+ + H2O (R07016)
* 2-Naphthol + NADPH + Oxygen + H+ <=> Naphthalene-1,2-diol + NADP+ + H2O (R07020)
* 1-Nitronaphthalene + NADPH + Oxygen + H+ <=> 1-Nitronaphthalene-7,8-oxide + NADP+ + H2O (R07021, EC 1.14.14.1, 1.14.14.-)
* 1-Nitronaphthalene + NADPH + Oxygen + H+ <=> 1-Nitronaphthalene-5,6-oxide + NADP+ + H2O (R07022, EC 1.14.14.1, 1.14.14.-)
* Arachidonate + Oxygen + NADPH + H+ <=> 14,15-EET + NADP+ + H2O (R07048, EC 1.14.14.1, 1.14.14.-)
* Arachidonate + Oxygen + NADPH + H+ <=> 11,12-EET + NADP+ + H2O (R07050, EC 1.14.14.1, 1.14.14.-)
* Arachidonate + Oxygen + NADPH + H+ <=> 8,9-EET + NADP+ + H2O (R07051, EC 1.14.14.1, 1.14.14.-)
* Arachidonate + Oxygen + NADPH + H+ <=> 5,6-EET + NADP+ + H2O (R07052, EC 1.14.14.1, 1.14.14.-)
* Arachidonate + Oxygen + NADPH + H+ <=> 16(R)-HETE + NADP+ + H2O (R07054, EC 1.14.14.1)
* Linoleate + Oxygen + NADPH + H+ <=> 9(10)-EpOME + NADP+ + H2O (R07055, EC 1.14.14.1, 1.14.14.-)
* Linoleate + Oxygen + NADPH + H+ <=> 12(13)-EpOME + NADP+ + H2O (R07056, EC 1.14.14.1, 1.14.14.-)
* GDP-4-keto-6-L-deoxygalactose + NADPH + H+ <=> GDP-L-fucose + NADP+ (R07060, EC 1.1.1.271)
* Bromobenzene + NADPH + Oxygen + H+ <=> Bromobenzene-3,4-oxide + NADP+ + H2O (R07066, EC 1.14.14.-)
* Bromobenzene + NADPH + Oxygen + H+ <=> Bromobenzene-2,3-oxide + NADP+ + H2O (R07068, EC 1.14.14.-)
* 4-Bromophenol + NADPH + Oxygen + H+ <=> 4-Bromophenol-2,3-epoxide + NADP+ + H2O (R07075, EC 1.14.14.-)
* Benzo[a]pyrene + NADPH + Oxygen + H+ <=> Benzo[a]pyrene-9,10-oxide + NADP+ + H2O (R07079, EC 1.14.14.1, 1.14.14.-)
* Benzo[a]pyrene + NADPH + Oxygen + H+ <=> Benzo[a]pyrene-7,8-oxide + NADP+ + H2O (R07080, EC 1.14.14.1, 1.14.14.-)
* Benzo[a]pyrene + NADPH + Oxygen + H+ <=> Benzo[a]pyrene-4,5-oxide + NADP+ + H2O (R07081, EC 1.14.14.1, 1.14.14.-)
* Benzo[a]pyrene-7,8-dihydrodiol + NADPH + Oxygen + H+ <=> Benzo[a]pyrene-7,8-dihydrodiol-9,10-oxide + NADP+ + H2O (R07085, EC 1.14.14.1, 1.14.14.-)
* 9-Hydroxybenzo[a]pyrene + NADPH + Oxygen + H+ <=> 9-Hydroxybenzo[a]pyrene-4,5-oxide + NADP+ + H2O (R07087, EC 1.14.14.1, 1.14.14.-)
* 1,1-Dichloroethylene + NADPH + Oxygen + H+ <=> 2,2-Dichloroacetaldehyde + NADP+ + H2O (R07088, EC 1.14.14.-)
* 1,1-Dichloroethylene + NADPH + Oxygen + H+ <=> 1,1-Dichloroethylene epoxide + NADP+ + H2O (R07089, EC 1.14.14.-)
* 1,1-Dichloroethylene + NADPH + Oxygen + H+ <=> Chloroacetyl chloride + NADP+ + H2O (R07090, EC 1.14.14.-)
* Trichloroethene + NADPH + Oxygen + H+ <=> TCE epoxide + NADP+ + H2O (R07098, EC 1.14.13.25, 1.14.14.1)
* Trichloroethene + NADPH + Oxygen + H+ <=> Chloral + NADP+ + H2O (R07099, EC 1.14.14.1, 1.14.14.-)
* Trichloroethanol + 2 NADPH + 2 Oxygen + 2 H+ <=> Trichloroacetate + 2 NADP+ + 3 H2O (R07107, EC 1.14.14.-)
* 1,2-Dibromoethane + NADPH + Oxygen + H+ <=> 2-Bromoacetaldehyde + NADP+ + H2O + Hydrobromic acid (R07112, EC 1.14.14.-)
* (2R)-3-Sulfolactate + NADP+ <=> 3-Sulfopyruvate + NADPH + H+ (R07137, EC 1.1.1.338)
* Isopregnanolone + NADP+ <=> 5alpha-Pregnane-3,20-dione + NADPH + H+ (R07138, EC 1.1.1.278)
* S-(Hydroxymethyl)glutathione + NADP+ <=> S-Formylglutathione + NADPH + H+ (R07140, EC 1.1.1.284)
* 2'-Deoxymugineic acid + NADP+ <=> 3''-Deamino-3''-oxonicotianamine + NADPH + H+ (R07142, EC 1.1.1.285)
* D-Arabitol + NADP+ <=> D-Xylulose + NADPH + H+ (R07143, EC 1.1.1.287)
* D-Arabitol + NADP+ <=> D-Ribulose + NADPH + H+ (R07144, EC 1.1.1.287)
* D-Glucose + NADP+ <=> D-Glucono-1,5-lactone + NADPH + H+ (R07147, EC 1.1.1.119, 1.1.1.359)
* 3beta-Hydroxy-4beta-methyl-5alpha-cholest-7-ene-4alpha-carboxylate + NADP+ <=> 4alpha-Methyl-5alpha-cholest-7-en-3-one + CO2 + NADPH + H+ (R07149, EC 1.1.1.170)
* dTDP-galactose + 2 NADP+ + H2O <=> dTDP-D-galacturonate + 2 NADPH + 2 H+ (R07150, EC 1.1.1.186)
* Acyl-CoA + NADP+ <=> trans-2,3-Dehydroacyl-CoA + NADPH + H+ (R07162, EC 1.3.1.38)
* L-Aspartate + H2O + NADP+ <=> Oxaloacetate + Ammonia + NADPH + H+ (R07165, EC 1.4.1.21)
* (R)-Canadine + 2 NADP+ <=> Berberine + 2 NADPH + 2 H+ (R07169, EC 1.5.1.31)
* NADPH + H+ + Oxygen <=> NADP+ + Hydrogen peroxide (R07172, EC 1.6.3.1)
* 2 CoA + NADP+ <=> CoA-disulfide + NADPH + H+ (R07175, EC 1.8.1.14)
* Hydrogen + NADP+ <=> NADPH + H+ (R07181, EC 1.12.1.3, 1.12.1.5)
* 2,3,5,6-Tetrachlorophenol + NADPH + H+ + Oxygen <=> Tetrachlorohydroquinone + NADP+ + H2O (R07191, EC 1.14.13.50)
* Ketosteroid + NADPH + H+ + Oxygen <=> Steroid ester + NADP+ + H2O (R07192, EC 1.14.13.54)
* Ketosteroid + NADPH + H+ + Oxygen <=> Steroid lactone + NADP+ + H2O (R07193, EC 1.14.13.54)
* Phenylacetone + NADPH + H+ + Oxygen <=> Benzyl acetate + NADP+ + H2O (R07201, EC 1.14.13.92)
